HTH-type transcriptional regulator eutR (eutR, b2437, UniProt P36547)

Organism: Escherichia coli K-12 MG1655
General function: transcription, DNA-templated
Specific function: Activates the transcription of the eut operon. Also positively regulates its own transcription. Probably binds ethanolamine and vitamin B12 as effectors (By similarity).

Gene Ontology
Function: sequence-specific DNA binding; sequence-specific DNA binding transcription factor activity; transcription, DNA-templated